Relations of Homo sapiens CAMK2N2 in Comparative Toxicogenomics Database, through Pathway Commons
Gene-to-gene relations here were derived automatically, often by joining two papers through a shared chemical. They need not mean that one gene acts on the other.

CAMK2N2 has its expression controlled by NOG [PMID 27188386]; TGFB1 [PMID 30165855].
CAMK2N2 is affected by 17beta-estradiol [PMID 30165855]; CGP 52608 [PMID 28238834]; Resveratrol [PMID 23557933]; acrylamide [PMID 32763439]; aflatoxin B1 [PMID 22100608]; diazinon [PMID 22964155]; dorsomorphin [PMID 27188386]; lead(0) [PMID 28903495]; pentanal [PMID 26079696]; phenylmercury acetate [PMID 26272509, 27188386]; temozolomide [PMID 31758290]; triclosan [PMID 30510588]; valproic acid [PMID 19101580, 23179753, 25979313, 26272509, 27188386, 28001369 and 1 more].
CAMK2N2 is in a complex with RORA.